Organism: Homo sapiens

Regulation collected from pathway and interaction resources:
FOXP3 (Forkhead box protein P3) regulates transcription of [this gene product] [HTRIdb; PMID 20554955]
Binding partners, no direction known: CRK [DOMINO, SPIKE; PMID 17474147]; GRB2 [DOMINO, SPIKE; PMID 17474147]; NCK1 [DOMINO, SPIKE; PMID 17474147]; PIK3R1 [DOMINO, SPIKE; PMID 17474147]; PLCG1 [DOMINO, InnateDB, SPIKE; PMID 17474147]; SRC [DOMINO, SPIKE; PMID 17474147]

Intercellular roles and location: intracellular

Target: PHACTR2
Identifier: O75167
Protein name: Phosphatase and actin regulator 2